Relations of Homo sapiens FBXO28 in Comparative Toxicogenomics Database, through Pathway Commons

FBXO28 is affected by (+)-catechin [PMID 24763279]; 17beta-hydroxy-5alpha-androstan-3-one [PMID 16631469]; FR900359 [PMID 37730182]; Lactic Acid [PMID 30851411]; N(alpha)-methyl-L-tryptophan [PMID 31054353]; Selenium [PMID 19244175]; Vitamin E [PMID 19244175]; Zinc deficiency [PMID 18593933]; acrylamide [PMID 32763439]; atrazine [PMID 22378314]; benzo[a]pyrene [PMID 27901495]; bisphenol A [PMID 31601247]; cylindrospermopsin [PMID 24921660]; deoxynivalenol [PMID 31863870, 35307453]; dicrotophos [PMID 28302478]; fulvestrant [PMID 31601247]; methylmercury chloride [PMID 28001369]; paracetamol [PMID 21420995]; quercetin [PMID 21632981]; torcetrapib [PMID 23228038]; trichostatin A [PMID 24935251]; valproic acid [PMID 21427059, 23179753, 25979313, 27188386, 28001369].